Ortholog: transducin (beta)-like 1
KEGG ortholog K04508
Symbol: TBL1

Pathways
* MAPK signaling pathway - fly (map04013)
* Wnt signaling pathway (map04310)

Diseases
* Congenital nongoitrous hypothyroidism (CHNG) (H00250)
* Autosomal dominant intellectual developmental disorder (H00773)
* Pierpont syndrome (H02334)
* Deafness, Y-linked (H02336)

Functional classification
* KEGG Orthology (KO) > Brite Hierarchies > Protein families: genetic information processing > Chromosome and associated proteins
* Chromosome and associated proteins > Eukaryotic type > Histone modification proteins > HDAC complexes > SMART complex

Genes in model organisms
* Homo sapiens (human): TBL1X, TBL1XR1, TBL1Y
* Mus musculus (house mouse): Tbl1x, Tbl1xr1
* Drosophila melanogaster (fruit fly): ebi
* Saccharomyces cerevisiae (budding yeast): SIF2
* Arabidopsis thaliana (thale cress): HOS15
* Rattus norvegicus (rat): Tbl1x, Tbl1xr1
* Danio rerio (zebrafish): tbl1xr1b, tbl1xr1a, tbl1x
* Schizosaccharomyces pombe (fission yeast): hif2
* Oryza sativa japonica (Japanese rice): 4342987

References
* Tsuda L et al. An EGFR/Ebi/Sno pathway promotes delta expression by inactivating Su(H)/SMRTER repression during inductive notch signaling. Cell 110:625-37 (2002) doi:10.1016/S0092-8674(02)00875-9
* Dong X et al. ebi regulates epidermal growth factor receptor signaling pathways in Drosophila. Genes Dev 13:954-65 (1999) doi:10.1101/gad.13.8.954
